D-alanine(out) + chloride(out) + 2 Na(+)(out) = D-alanine(in) + chloride(in) + 2 Na(+)(in)
Rhea reaction RHEA:75319

Left side:
- D-alanine [D-alanine zwitterion] (outside): CHEBI:57416; formula C3H7NO2, charge 0; SMILES C[C@@H]([NH3+])C(=O)[O-]
- chloride (outside): CHEBI:17996; formula Cl, charge -1; SMILES [Cl-]
- 2 x Na(+) [sodium(1+)] (outside): CHEBI:29101; formula Na, charge 1; SMILES [Na+]
Right side:
- D-alanine [D-alanine zwitterion] (inside): CHEBI:57416; formula C3H7NO2, charge 0; SMILES C[C@@H]([NH3+])C(=O)[O-]
- chloride (inside): CHEBI:17996; formula Cl, charge -1; SMILES [Cl-]
- 2 x Na(+) [sodium(1+)] (inside): CHEBI:29101; formula Na, charge 1; SMILES [Na+]
Reaction SMILES (left to right): C[C@@H]([NH3+])C(=O)[O-].[Cl-].[Na+].[Na+]>>C[C@@H]([NH3+])C(=O)[O-].[Cl-].[Na+].[Na+]
Status: approved, transport across a membrane, chemically balanced.

Literature: PMID:11846403
